MNXR171168: reaction in the MetaNetX namespace

Reaction: FAD + O2 + NADPH = H(+) + NADP(+) + FADH2-C4alpha-hydroperoxide
Mass and charge balanced.
Compounds:
- FAD (MNXM1364149; chebi:57692), C27H33N9O15P2, charge 0, SMILES CC1=CC2=C(C=C1C)N(C[C@H](O)[C@H](O)[C@H](O)COP(=O)(O)OP(=O)(O)OC[C@H]1O[C@@H](N3C=NC4=C3N=CN=C4N)[C@H](O)[C@@H]1O)C1=NC(=O)NC(=O)C1=N2
- O2 (MNXM735438; chebi:15379), O2, charge 0, SMILES O=O
- NADPH (MNXM738702; chebi:57783), C21H26N7O17P3, charge -4, SMILES NC(=O)C1=CN([C@@H]2O[C@H](COP(=O)([O-])OP(=O)([O-])OC[C@H]3O[C@@H](N4C=NC5=C4N=CN=C5N)[C@H](OP(=O)([O-])[O-])[C@@H]3O)[C@@H](O)[C@H]2O)C=CC1
- H(+) (MNXM1; mnx:PROTON), H, charge 1, SMILES [H+]
- NADP(+) (MNXM5; chebi:58349), C21H25N7O17P3, charge -3, SMILES NC(=O)C1=CC=C[N+]([C@@H]2O[C@H](COP(=O)([O-])OP(=O)([O-])OC[C@H]3O[C@@H](N4C=NC5=C4N=CN=C5N)[C@H](OP(=O)([O-])[O-])[C@@H]3O)[C@@H](O)[C@H]2O)=C1
- FADH2-C4alpha-hydroperoxide (MNXM746846; chebi:142775), C27H33N9O17P2, charge -2, SMILES CC1=CC2=C(C=C1C)N(C[C@H](O)[C@H](O)[C@H](O)COP(=O)([O-])OP(=O)([O-])OC[C@H]1O[C@@H](N3C=NC4=C3N=CN=C4N)[C@H](O)[C@@H]1O)C1=NC(=O)NC(=O)C1(OO)N2

The same reaction in each source database:
- Rhea 58684: FAD + NADPH + O2 + 2 H(+) = FADH2-C4alpha-hydroperoxide + NADP(+)
